Organism: Clostridium botulinum (strain Eklund 17B / Type B)

Sub-pathway: 4-methyl-5-(2-phosphoethyl)-thiazole from 5-(2-hydroxyethyl)-4-methylthiazole
Step 1 of 1: Hydroxyethylthiazole kinase, gene thiM (CLL_A3105), UniProt B2TQ14, EC 2.7.1.50
  5-(2-hydroxyethyl)-4-methylthiazole + ATP = 4-methyl-5-(2-phosphooxyethyl)-thiazole + ADP + H(+) [RHEA:24212]
  Cofactors: Mg(2+)
  Evidence for the pathway: by sequence model

Sub-pathway: thiamine phosphate from 4-amino-2-methyl-5-diphosphomethylpyrimidine and 4-methyl-5-(2-phosphoethyl)-thiazole
Step 1 of 1: Thiamine-phosphate synthase, gene thiE (CLL_A3104), UniProt B2TQ13, EC 2.5.1.3
  2-[(2R,5Z)-2-carboxy-4-methylthiazol-5(2H)-ylidene]ethyl phosphate + 4-amino-2-methyl-5-(diphosphooxymethyl)pyrimidine + 2 H(+) = thiamine phosphate + CO2 + diphosphate [RHEA:47844]
  2-(2-carboxy-4-methylthiazol-5-yl)ethyl phosphate + 4-amino-2-methyl-5-(diphosphooxymethyl)pyrimidine + 2 H(+) = thiamine phosphate + CO2 + diphosphate [RHEA:47848]
  4-methyl-5-(2-phosphooxyethyl)-thiazole + 4-amino-2-methyl-5-(diphosphooxymethyl)pyrimidine + H(+) = thiamine phosphate + diphosphate [RHEA:22328]
  Cofactors: Mg(2+)
  Evidence for the pathway: by sequence model

Pathway: thiamine diphosphate biosynthesis (cofactor biosynthesis) in Clostridium botulinum (strain Eklund 17B / Type B).
